MED1
Type: protein
Organism: Homo sapiens
Identifier: Q15648
Protein name: Mediator of RNA polymerase II transcription subunit 1

Curated causal relations that act on it:
- ERK1/2 (protein family: MAPK3, MAPK1) up-regulates MED1 by phosphorylation.
  Evidence (PMID 12356758; Homo sapiens; inferred from 70% family members): Phosphorylation of transcriptional coactivator peroxisome proliferator-activated receptor (ppar)-binding protein (pbp). Stimulation of transcriptional regulation by mitogen-activated protein kinase
- Gbeta (protein family: GNB5, GNB3, GNB1, GNB2, GNB4) up-regulates MED1 by phosphorylation.
  Evidence (PMID 12356758; Homo sapiens; inferred from 70% family members): Phosphorylation of transcriptional coactivator peroxisome proliferator-activated receptor (ppar)-binding protein (pbp). Stimulation of transcriptional regulation by mitogen-activated protein kinase
- MAPK1 (Mitogen-activated protein kinase 1) up-regulates MED1 by phosphorylation at Thr1457 (HSKSPAYtPQNLDSE), Thr1032 (SSSNRPFtPPTSTGG).
  Evidence (PMID 16314496; Homo sapiens): We demonstrate that erk phosphorylates trap220/med1 in vivo at two specific sites: threonine 1032 and threonine 1457. importantly, we found that erk phosphorylation significantly increases the stability and half-life of trap220/med1 in vivo and correlates with increased thyroid hormone receptor-dependent transcription.
- MAPK3 (Mitogen-activated protein kinase 3) up-regulates MED1 by phosphorylation at Thr1457 (HSKSPAYtPQNLDSE), Thr1032 (SSSNRPFtPPTSTGG).
  Evidence (PMID 12356758; Homo sapiens): Phosphorylation of transcriptional coactivator peroxisome proliferator-activated receptor (ppar)-binding protein (pbp). Stimulation of transcriptional regulation by mitogen-activated protein kinase